Organism: Gallus gallus
Source: miRTarBase
Content: experimentally tested microRNA to target interactions; genes are those of the organism named

Repressed targets with strong evidence (2):
- TFDP1 (transcription factor Dp-1): Luciferase reporter assay, qRT-PCR, Western blot; PMID 26935418
- CCNE1 (cyclin E1): Luciferase reporter assay, qRT-PCR, Western blot (site UGCUCCAUUAUGGAAAUGCUGCC, CGAAGAGUGCUCCAAAUGCUGCU); PMID 26935418

microRNA: gga-miR-103-3p
